Luteolin (part 3 of 3)
Homo sapiens, Comparative Toxicogenomics Database, MeSH D047311

- [Luteolin results in decreased cellular response to reactive oxygen species] which affects the localization of RELA protein, in Human Umbilical Vein Endothelial Cells, Cell Line (PMID 22683914)
- [Luteolin results in decreased cellular response to reactive oxygen species] which results in decreased expression of ICAM1 mRNA, in Human Umbilical Vein Endothelial Cells, Cell Line (PMID 22683914)
- [Luteolin results in decreased cellular response to reactive oxygen species] which results in decreased expression of MMP1 mRNA, in Human Umbilical Vein Endothelial Cells, Cell Line (PMID 22683914)
- [Luteolin results in decreased cellular response to reactive oxygen species] which results in decreased expression of MMP2 mRNA, in Human Umbilical Vein Endothelial Cells, Cell Line (PMID 22683914)
- [Luteolin results in decreased cellular response to reactive oxygen species] which results in decreased expression of MMP9 mRNA, in Human Umbilical Vein Endothelial Cells, Cell Line (PMID 22683914)
- [Luteolin results in decreased cellular response to reactive oxygen species] which results in decreased expression of SELE mRNA, in Human Umbilical Vein Endothelial Cells, Cell Line (PMID 22683914)
- [Luteolin results in decreased cellular response to reactive oxygen species] which results in decreased expression of VCAM1 mRNA, in Human Umbilical Vein Endothelial Cells, Cell Line (PMID 22683914)
- [Luteolin results in decreased cellular response to reactive oxygen species] which results in decreased positive regulation of cell death, in Human Umbilical Vein Endothelial Cells, Cell Line (PMID 22683914)
- [Luteolin results in decreased cellular response to reactive oxygen species] which results in decreased positive regulation of NF-kappaB transcription factor activity, in Human Umbilical Vein Endothelial Cells, Cell Line (PMID 22683914)
- [Luteolin results in decreased cellular response to reactive oxygen species] which results in decreased positive regulation of NIK/NF-kappaB signaling, in Human Umbilical Vein Endothelial Cells, Cell Line (PMID 22683914)
- [[Luteolin results in decreased cellular response to reactive oxygen species] which results in decreased positive regulation of NIK/NF-kappaB signaling] which affects the localization of RELA protein, in Human Umbilical Vein Endothelial Cells, Cell Line (PMID 22683914)
- [Luteolin results in decreased cellular response to reactive oxygen species] which results in decreased positive regulation of p38MAPK cascade, in Human Umbilical Vein Endothelial Cells, Cell Line (PMID 22683914)
- Luteolin results in decreased cellular response to xenobiotic stimulus, in HEK293 Cells (PMID 38175295)
- Luteolin results in decreased cellular response to xenobiotic stimulus, in Hep G2 Cells (PMID 38175295)
- Luteolin results in decreased cellular response to xenobiotic stimulus, in MCF-7 Cells (PMID 38175295)
- [Luteolin results in decreased cellular response to xenobiotic stimulus] inhibits the reaction [Idarubicin results in increased abundance of idarubicinol], in HEK293 Cells (PMID 38175295)
- [Luteolin results in decreased cellular response to xenobiotic stimulus] inhibits the reaction [Idarubicin results in increased abundance of idarubicinol], in Hep G2 Cells (PMID 38175295)
- [Luteolin results in decreased cellular response to xenobiotic stimulus] inhibits the reaction [Idarubicin results in increased abundance of idarubicinol], in MCF-7 Cells (PMID 38175295)
- [Luteolin results in decreased cellular response to xenobiotic stimulus] which results in decreased metabolism of Idarubicin, in HEK293 Cells (PMID 38175295)
- [Luteolin results in decreased cellular response to xenobiotic stimulus] which results in decreased metabolism of Idarubicin, in Hep G2 Cells (PMID 38175295)
- [Luteolin results in decreased cellular response to xenobiotic stimulus] which results in decreased metabolism of Idarubicin, in MCF-7 Cells (PMID 38175295)
- [[Luteolin results in decreased cellular response to xenobiotic stimulus] which results in decreased metabolism of Idarubicin] which results in decreased abundance of idarubicinol, in HEK293 Cells (PMID 38175295)
- [[Luteolin results in decreased cellular response to xenobiotic stimulus] which results in decreased metabolism of Idarubicin] which results in decreased abundance of idarubicinol, in Hep G2 Cells (PMID 38175295)
- [[Luteolin results in decreased cellular response to xenobiotic stimulus] which results in decreased metabolism of Idarubicin] which results in decreased abundance of idarubicinol, in MCF-7 Cells (PMID 38175295)
- Luteolin inhibits the reaction [[Lipopolysaccharides co-treated with Adenosine Triphosphate] affects cell volume homeostasis], in THP-1 Cells, Macrophages (PMID 34217685)
- CYP1A1 protein promotes the reaction [Luteolin results in increased cysteine-type endopeptidase activity involved in apoptotic process], in Spleen, Cell Line (PMID 33727136)
- CYP1A2 protein promotes the reaction [Luteolin results in increased cysteine-type endopeptidase activity involved in apoptotic process], in Spleen, Cell Line (PMID 33727136)
- Luteolin results in increased cysteine-type endopeptidase activity involved in apoptotic process, in Spleen, Cell Line (PMID 33727136)
- Luteolin inhibits the reaction [[[Copper Sulfate results in increased lipoprotein oxidation] which results in increased endothelial cell activation] which results in increased expression of OLR1 mRNA], in Human Umbilical Vein Endothelial Cells (PMID 17313705)
- Luteolin inhibits the reaction [[[Copper Sulfate results in increased lipoprotein oxidation] which results in increased endothelial cell activation] which results in increased expression of OLR1 protein], in Human Umbilical Vein Endothelial Cells (PMID 17313705)
- Luteolin inhibits the reaction [[[Copper Sulfate results in increased lipoprotein oxidation] which results in increased endothelial cell activation] which results in increased expression of SELE mRNA], in Human Umbilical Vein Endothelial Cells (PMID 17313705)
- Luteolin inhibits the reaction [[[Copper Sulfate results in increased lipoprotein oxidation] which results in increased endothelial cell activation] which results in increased expression of SELE protein], in Human Umbilical Vein Endothelial Cells (PMID 17313705)
- Luteolin inhibits the reaction [[[Copper Sulfate results in increased lipoprotein oxidation] which results in increased endothelial cell activation] which results in increased expression of VCAM1 mRNA], in Human Umbilical Vein Endothelial Cells (PMID 17313705)
- Luteolin inhibits the reaction [[[Copper Sulfate results in increased lipoprotein oxidation] which results in increased endothelial cell activation] which results in increased expression of VCAM1 protein], in Human Umbilical Vein Endothelial Cells (PMID 17313705)
- Luteolin results in decreased entry of bacterium into host cell, in Urinary Bladder, Epithelial Cells, Cell Line, Tumor (PMID 25051393)
- Luteolin inhibits the reaction [decabromobiphenyl ether results in decreased establishment of endothelial intestinal barrier], in Caco-2 Cells (PMID 33675858)
- Luteolin inhibits the reaction [[decabromobiphenyl ether results in decreased establishment of endothelial intestinal barrier] which results in increased transport of lucifer yellow], in Caco-2 Cells (PMID 33675858)
- Luteolin analog inhibits the reaction [Tetradecanoylphorbol Acetate results in increased establishment of protein localization to plasma membrane], in MCF-7 Cells (PMID 30133131)
- Luteolin analog inhibits the reaction [[Tetradecanoylphorbol Acetate results in increased establishment of protein localization to plasma membrane] which affects the localization of PRKCA protein], in MCF-7 Cells (PMID 30133131)
- [[CYP1A1 protein results in increased susceptibility to Luteolin] which affects mitotic cell cycle process] which results in increased G0 to G1 transition, in Spleen, Cell Line (PMID 33727136)
- [[CYP1A2 protein results in increased susceptibility to Luteolin] which affects mitotic cell cycle process] which results in increased G0 to G1 transition, in Spleen, Cell Line (PMID 33727136)
- Luteolin inhibits the reaction [chromium hexavalent ion results in decreased glutathione biosynthetic process], in Bronchi, Epithelial Cells, Cell Line, Transformed (PMID 25448439)
- Luteolin results in decreased glutathione biosynthetic process, in Skin, Cell Line, Tumor (PMID 26279214)
- Luteolin analog results in decreased glutathione peroxidase activity, in Placenta (PMID 26279214)
- [TYR protein results in increased metabolism of Luteolin] which results in decreased glutathione peroxidase activity, in Placenta (PMID 26279214)
- GDF15 protein inhibits the reaction [Luteolin results in increased iron import into cell], in Nasopharynx, Cell Line, Tumor (PMID 39231684)
- Luteolin results in increased iron import into cell, in Nasopharynx, Cell Line, Tumor (PMID 39231684)
- SOX4 protein inhibits the reaction [Luteolin results in increased iron import into cell], in Nasopharynx, Cell Line, Tumor (PMID 39231684)
- Luteolin affects the reaction [Glucose promotes the reaction [Copper Sulfate results in increased lipid catabolic process]], in Plasma (PMID 19489629)
- Luteolin inhibits the reaction [chromium hexavalent ion results in increased lipid catabolic process], in Bronchi, Epithelial Cells, Cell Line, Transformed (PMID 25448439)
- Luteolin inhibits the reaction [[Metals, Heavy affects lipid oxidation] which results in increased abundance of Malondialdehyde], in Hepatocytes, Cell Line (PMID 29115570)
- Luteolin affects the reaction [Glucose promotes the reaction [Copper Sulfate results in increased low-density lipoprotein particle remodeling]], in Plasma (PMID 19489629)
- CYP1A1 protein promotes the reaction [Luteolin results in increased micronucleus organization], in Spleen, Cell Line (PMID 33727136)
- CYP1A2 protein promotes the reaction [Luteolin results in increased micronucleus organization], in Spleen, Cell Line (PMID 33727136)
- Luteolin results in increased micronucleus organization, in Spleen, Cell Line (PMID 33727136)
- Luteolin affects the reaction [[Lead co-treated with Cadmium co-treated with Mercury co-treated with Copper co-treated with Zinc co-treated with Manganese co-treated with Chromium co-treated with Nickel] results in increased mitochondrial depolarization], in Hepatocytes, Cell Line, Mitochondria (PMID 29115570)
- Luteolin inhibits the reaction [Metals, Heavy results in increased mitochondrial depolarization], in Hepatocytes, Cell Line, Mitochondria (PMID 29115570)
- [CYP1A1 protein results in increased susceptibility to Luteolin] which affects mitotic cell cycle process, in Spleen, Cell Line (PMID 33727136)
- [[CYP1A1 protein results in increased susceptibility to Luteolin] which affects mitotic cell cycle process] which results in decreased mitotic G1 phase, in Spleen, Cell Line (PMID 33727136)
- [CYP1A2 protein results in increased susceptibility to Luteolin] which affects mitotic cell cycle process, in Spleen, Cell Line (PMID 33727136)
- [[CYP1A2 protein results in increased susceptibility to Luteolin] which affects mitotic cell cycle process] which results in decreased mitotic G1 phase, in Spleen, Cell Line (PMID 33727136)
- [[CYP1A2 protein results in increased susceptibility to Luteolin] which affects mitotic cell cycle process] which results in decreased mitotic S phase, in Spleen, Cell Line (PMID 33727136)
- Luteolin inhibits the reaction [chromium hexavalent ion results in increased NAD(P)H oxidase H2O2-forming activity], in Bronchi, Epithelial Cells, Cell Line, Transformed (PMID 25448439)
- Luteolin inhibits the reaction [Methotrexate results in increased negative regulation of cell population proliferation], in HEK293 Cells (PMID 32259555)
- Luteolin results in increased negative regulation of cell population proliferation, in Hep G2 Cells (PMID 38230768)
- Luteolin results in increased negative regulation of cell population proliferation, in Ovary, Epithelial Cells, Cell Line, Tumor (PMID 38134066)
- GDF15 protein inhibits the reaction [Luteolin results in increased negative regulation of glutathione biosynthetic process], in Nasopharynx, Cell Line, Tumor (PMID 39231684)
- Luteolin results in increased negative regulation of glutathione biosynthetic process, in Nasopharynx, Cell Line, Tumor (PMID 39231684)
- SOX4 protein inhibits the reaction [Luteolin results in increased negative regulation of glutathione biosynthetic process], in Nasopharynx, Cell Line, Tumor (PMID 39231684)
- Luteolin results in increased negative regulation of phosphatidylinositol 3-kinase signaling, in Ovary, Epithelial Cells, Cell Line, Tumor (PMID 38134066)
- Luteolin promotes the reaction [Tunicamycin results in increased negative regulation of translation], in Hep G2 Cells (PMID 32407927)
- [Luteolin results in increased negative regulation of translation] which affects the localization of NFE2L2 protein, in Hep G2 Cells (PMID 32407927)
- Luteolin inhibits the reaction [EGF protein results in increased peptidyl-tyrosine phosphorylation], in Skin, Cell Line, Tumor (PMID 10556937)
- Luteolin analog inhibits the reaction [Tetradecanoylphorbol Acetate results in increased positive regulation of cell migration], in MCF-7 Cells (PMID 30133131)
- Luteolin inhibits the reaction [Thapsigargin results in increased positive regulation of endoplasmic reticulum unfolded protein response], in Hep G2 Cells (PMID 32407927)
- Luteolin inhibits the reaction [Tunicamycin results in increased positive regulation of endoplasmic reticulum unfolded protein response], in Hep G2 Cells (PMID 32407927)
- GDF15 protein inhibits the reaction [Luteolin results in increased positive regulation of ferroptosis], in Nasopharynx, Cell Line, Tumor (PMID 39231684)
- [Luteolin results in decreased expression of SOX4 protein] which results in increased positive regulation of ferroptosis, in Nasopharynx, Cell Line, Tumor (PMID 39231684)
- Luteolin results in increased positive regulation of ferroptosis, in Nasopharynx, Cell Line, Tumor (PMID 39231684)
- GDF15 protein inhibits the reaction [Luteolin results in increased positive regulation of lipid catabolic process], in Nasopharynx, Cell Line, Tumor (PMID 39231684)
- Luteolin results in increased positive regulation of lipid catabolic process, in Nasopharynx, Cell Line, Tumor (PMID 39231684)
- SOX4 protein inhibits the reaction [Luteolin results in increased positive regulation of lipid catabolic process], in Nasopharynx, Cell Line, Tumor (PMID 39231684)
- Luteolin analog inhibits the reaction [Tetradecanoylphorbol Acetate results in increased positive regulation of protein import into nucleus], in MCF-7 Cells (PMID 30133131)
- Luteolin analog inhibits the reaction [[Tetradecanoylphorbol Acetate results in increased positive regulation of protein import into nucleus] which affects the localization of JUN protein], in MCF-7 Cells (PMID 30133131)
- Luteolin analog inhibits the reaction [[Tetradecanoylphorbol Acetate results in increased positive regulation of protein import into nucleus] which affects the localization of RELA protein], in MCF-7 Cells (PMID 30133131)
- Luteolin results in increased positive regulation of protein localization to nucleus, in Hep G2 Cells (PMID 32407927)
- [Luteolin results in increased positive regulation of protein localization to nucleus] which affects the localization of NFE2L2 protein, in Hep G2 Cells (PMID 32407927)
- GDF15 protein inhibits the reaction [Luteolin results in increased positive regulation of superoxide dismutase activity], in Nasopharynx, Cell Line, Tumor (PMID 39231684)
- Luteolin results in increased positive regulation of superoxide dismutase activity, in Nasopharynx, Cell Line, Tumor (PMID 39231684)
- SOX4 protein promotes the reaction [Luteolin results in increased positive regulation of superoxide dismutase activity], in Nasopharynx, Cell Line, Tumor (PMID 39231684)
- Luteolin inhibits the reaction [IL1B protein results in increased prostaglandin biosynthetic process], in Caco-2 Cells (PMID 24134915)
- Luteolin promotes the reaction [[[Lipopolysaccharides co-treated with Adenosine Triphosphate] affects protein import into nucleus] which results in increased import of NFE2L2 protein], in THP-1 Cells, Macrophages (PMID 34217685)
- Luteolin promotes the reaction [[[Lipopolysaccharides co-treated with Adenosine Triphosphate] affects protein import into nucleus] which results in increased import of RELA protein], in THP-1 Cells, Macrophages (PMID 34217685)
- Luteolin results in decreased protein kinase activity, in Skin, Cell Line, Tumor (PMID 10556937)
- Luteolin results in decreased protein kinase activity, in Hep G2 Cells (PMID 10556937)
- Luteolin results in decreased protein kinase activity, in MCF-7 Cells (PMID 10556937)
- Luteolin results in decreased protein kinase activity, in Pancreas, Cell Line, Tumor (PMID 10556937)
- Luteolin inhibits the reaction [Tunicamycin results in increased protein oxidation], in Hep G2 Cells (PMID 32407927)
- Luteolin results in decreased protein phosphorylation, in Pancreas, Cell Line, Tumor (PMID 12168845)
- Luteolin results in decreased reactive oxygen species biosynthetic process, in Hep G2 Cells (PMID 19958256)
- HMOX1 protein affects the reaction [Luteolin inhibits the reaction [[Indican results in increased reactive oxygen species metabolic process] which results in increased abundance of Reactive Oxygen Species]], in Endothelial Cells, Cell Line (PMID 39105397)
- Luteolin affects reactive oxygen species metabolic process, in Caco-2 Cells (PMID 34699766)
- [Luteolin affects reactive oxygen species metabolic process] which results in decreased secretion of Reactive Oxygen Species, in Caco-2 Cells (PMID 34699766)
- Luteolin inhibits the reaction [chromium hexavalent ion results in increased reactive oxygen species metabolic process], in Bronchi, Epithelial Cells, Cell Line, Transformed (PMID 25448439)
- Luteolin inhibits the reaction [[decabromobiphenyl ether affects reactive oxygen species metabolic process] which results in increased abundance of Reactive Oxygen Species], in Caco-2 Cells (PMID 33675858)
- Luteolin inhibits the reaction [[Indican results in increased reactive oxygen species metabolic process] which results in increased abundance of Reactive Oxygen Species], in Endothelial Cells, Cell Line (PMID 39105397)
- Luteolin inhibits the reaction [[Irinotecan affects reactive oxygen species metabolic process] which results in increased abundance of Reactive Oxygen Species], in Caco-2 Cells, Intracellular Space (PMID 34699766)
- Luteolin inhibits the reaction [[Irinotecan affects reactive oxygen species metabolic process] which results in increased secretion of Reactive Oxygen Species], in Caco-2 Cells (PMID 34699766)
- Luteolin inhibits the reaction [[[Lipopolysaccharides co-treated with Adenosine Triphosphate] affects reactive oxygen species metabolic process] which results in increased abundance of Reactive Oxygen Species], in THP-1 Cells, Macrophages, Intracellular Space (PMID 34217685)
- Luteolin inhibits the reaction [[[Lipopolysaccharides co-treated with Adenosine Triphosphate] affects reactive oxygen species metabolic process] which results in increased abundance of Reactive Oxygen Species], in THP-1 Cells, Macrophages, Mitochondria (PMID 34217685)
- Luteolin inhibits the reaction [[Metals, Heavy affects reactive oxygen species metabolic process] which results in increased abundance of Reactive Oxygen Species], in Hepatocytes, Cell Line, Intracellular Space (PMID 29115570)
- Luteolin inhibits the reaction [[Lipopolysaccharides co-treated with Adenosine Triphosphate] affects regulation of mitochondrial membrane potential], in THP-1 Cells, Macrophages, Mitochondria (PMID 34217685)
- Luteolin affects the reaction [[Lead co-treated with Cadmium co-treated with Mercury co-treated with Copper co-treated with Zinc co-treated with Manganese co-treated with Chromium co-treated with Nickel] results in increased release of cytochrome c from mitochondria], in Hepatocytes, Cell Line, Mitochondria (PMID 29115570)
- Luteolin affects the reaction [Metals, Heavy results in increased release of cytochrome c from mitochondria], in Hepatocytes, Cell Line, Mitochondria (PMID 29115570)
- Luteolin inhibits the reaction [decabromobiphenyl ether results in decreased superoxide dismutase activity], in Caco-2 Cells (PMID 33675858)
- Luteolin affects the reaction [[Copper Sulfate co-treated with Glucose] results in increased vitamin E metabolic process], in Plasma (PMID 19489629)
- 2-(2-amino-3-methoxyphenyl)-4H-1-benzopyran-4-one inhibits the reaction [Luteolin results in decreased wound healing, spreading of cells], in Lung, Cell Line, Tumor (PMID 27474067)
- Luteolin results in decreased wound healing, spreading of cells, in Lung, Cell Line, Tumor (PMID 27474067)
